EC 1.3.98.B2: hydrogen peroxide-dependent heme synthase (BRENDA)
Reaction: Fe-coproporphyrin III + 2 H2O2 = protoheme + 2 CO2 + 4 H2O
Class: Oxidoreductases > Acting on the CH-CH group of donors > With other, known, physiological acceptors
Synonyms: coproheme III oxidative decarboxylase, HemQ